Pathway figure: Hypoxia-regulated iron homeostasis and erythropoiesis
Paper: Life destiny of erythrocyte in high altitude erythrocytosis: mechanisms underlying the progression from physiological (moderate) to pathological (excessive) high-altitude erythrocytosis. Xiaoying Zhou, et al. Front Genet. 2025;16(NA). PMC12000012, F4
Candidate Homo sapiens genes, from OCR of the figure and alias matching: EPO, TF, EPOR, ERFE, TFR2, ALAS2

Caption: Hypoxia-regulated iron homeostasis and erythropoiesis. (A) Under hypoxic conditions, hypoxia-inducible factor (HIF) suppresses hepcidin transcription via inhibition of the R-Smad/Co-Smad and STAT3 signaling pathway, thereby enhancing dietary iron uptake to meet systemic demands. Erythroblast-derived factors (ERFE, GDF15, and TWSG1) further inhibit hepcidin expression, facilitating iron mobilization for hemoglobin synthesis in nascent erythrocytes. (B) Transferrin receptor 2 (TFR2) senses iron-saturated transferrin levels to regulate EPOR signaling dynamics. Elevated iron-saturated transferrin induces TFR2-dependent attenuation of EPOR sensitivity, suppressing downstream pro-erythroid proliferation pathways (e.g., JAK2/STAT5). Conversely, reduced iron-saturated transferrin alleviates TFR2-mediated EPOR inhibition, enhancing erythropoietin responsiveness. (C) Intracellular iron sensing is governed by iron regulatory proteins (IRPs): Iron deficiency promotes IRP binding to IREs, suppressing HIF-2α synthesis. Conversely, under iron-replete conditions, iron-bound IRPs dissociate from the 5′iron-responsive element (IRE) of HIF-2α mRNA, permitting HIF-2α translation and stabilization. These interconnected pathways maintain systemic iron equilibrium during hypoxic adaptation. Note: While this schematic highlights hypoxia-driven iron regulation, the precise iron metabolism network in HAPC remains undefined and warrants further investigation
